Pathway: XMP biosynthesis via salvage pathway
Organism: Ligilactobacillus salivarius (strain UCC118) (Lactobacillus salivarius)

Class: Purine metabolism

Sub-pathway: XMP from xanthine
Step 1 of 1: Xanthine phosphoribosyltransferase, gene xpt (LSL_1309), UniProt Q1WSL3, EC 2.4.2.22
  XMP + diphosphate = xanthine + 5-phospho-alpha-D-ribose 1-diphosphate [RHEA:10800]
  Location: Cytoplasm
  Function: Converts the preformed base xanthine, a product of nucleic acid breakdown, to xanthosine 5'-monophosphate (XMP), so it can be reused for RNA or DNA synthesis.
  Evidence for the pathway: by sequence model
